Thiazinamium H1-Antihistamine Action
Source: PathBank, through Pathway Commons. Organism: Homo sapiens.
Genes (8): GNAQ, GNB1, GNG2, HRH1, ITPR1, NFKB1, PLCB1, PRKCB
Small molecules (5): 1,2-diacyl-sn-glycerol; 1-phosphatidyl-1D-myo-inositol 4,5-bisphosphate; 1D-myo-inositol 1,4,5-trisphosphate; calcium(2+); histamine
Pathway Commons derived these pairs by rule from the database's reactions. Any PMIDs belong to those reactions, and may not test the pair.

Relations between its molecules:
- histamine affects HRH1 [PMID 2419744, 11238657, 12147327, 16354729, 18360087, 23333628].
- 1-phosphatidyl-1D-myo-inositol 4,5-bisphosphate is consumed under control of PLCB1 [PMID 11672421, 11752597, 15219998, 15343367, 17376402].
- 1-phosphatidyl-1D-myo-inositol 4,5-bisphosphate is used to produce 1D-myo-inositol 1,4,5-trisphosphate [PMID 7486687, 10579907, 11399424, 11672421, 11752597, 13678960 and 5 more]; 1,2-diacyl-sn-glycerol.
- PLCB1 controls production of 1D-myo-inositol 1,4,5-trisphosphate [PMID 1319997, 1328213, 1708307, 2558572, 3144974, 7683662 and 35 more]; 1,2-diacyl-sn-glycerol [PMID 1333955, 1374290, 1376928, 1599430, 1644792, 1705565 and 20 more].
- ITPR1 controls transport of the chemical calcium(2+) [PMID 1693919, 11413485, 12471263, 15545263, 16920709, 17429043 and 5 more].
- Found in complexes with one another: GNAQ, GNB1, GNG2, HRH1 [PMID 7972043, 9238069, 10518015, 15004227, 15782186, 16099817 and 3 more].
- GNAQ interacts with PLCB1 [PMID 11753430, 12193606, 16754659].
- NFKB1 interacts with PRKCB.